Reaction: (S)-methylmalonate semialdehyde:oxygen oxidoreductase
KEGG reaction R03871

[Equation]
Methylmalonate + Hydrogen peroxide <=> (S)-Methylmalonate semialdehyde + Oxygen + H2O

[Compounds]
* H2O (C00001, H2O)
* Oxygen (C00007, O2)
* Hydrogen peroxide (C00027, H2O2)
* Methylmalonate (C02170, C4H6O4)
* (S)-Methylmalonate semialdehyde (C06002, C4H6O3)

[Substrate-product pairs]
* Methylmalonate / (S)-Methylmalonate semialdehyde (RC00242)
* Oxygen / Hydrogen peroxide (RC02755)

[Pathways]
* Valine, leucine and isoleucine degradation (map00280)
* Metabolic pathways (map01100)

[Enzymes]
* aldehyde oxidase (EC 1.2.3.1)

[Orthologs]
* aldehyde oxidase (AOX, K00157): human AOX1
